EC 1.1.1.259: 3-hydroxypimeloyl-CoA dehydrogenase

Class: Oxidoreductases (EC 1.-.-.-) > Acting on the CH-OH group of donors (EC 1.1.-.-) > With NAD(+) or NADP(+) as acceptor (EC 1.1.1.-)
Reaction catalysed:
- 3-hydroxy-6-carboxyhexanoyl-CoA + NAD(+) = 3-oxo-6-carboxyhexanoyl-CoA + NADH + H(+)
Rhea reactions: 3-hydroxy-6-carboxyhexanoyl-CoA + NAD(+) = 3-oxo-6-carboxyhexanoyl-CoA + NADH + H(+) (RHEA:11168)
Comments:
- Involved in the anaerobic pathway of benzoate degradation in bacteria.
